FOLR3 (Homo sapiens): relations recorded in Comparative Toxicogenomics Database
Pathway Commons computed the links between genes from records about chemicals. Many just mean that two genes share a chemical or a treatment in the cited papers.

FOLR3 is affected by 1,1,1-Trichloro-2-(o-chlorophenyl)-2-(p-chlorophenyl)ethane [PMID 18204070]; 2,3,7,8-tetrachlorodibenzodioxine [PMID 22574217]; Arsenic [PMID 32525701]; CGP 52608 [PMID 28238834]; all-trans-retinoic acid [PMID 33167477]; benzo[a]pyrene [PMID 27901495]; chloropicrin [PMID 26352163]; polychlorobiphenyl [PMID 21334430]; silicon dioxide [PMID 23806026].
FOLR3 is in a complex with RORA.